# AtABCG29  (ABC transporter G family member 29, ABCG29, UniProt Q94A18)

Organism: Arabidopsis thaliana

## Function
May be a general defense protein.

## Transport
4-Coumaryl alcohol: Cytosol => Extracellular Space (Active); transporter in Membrane